Data on one enzyme class from the literature (BRENDA) (part 2 of 18)
Reaction: release of a C-terminal dipeptide, oligopeptide-/-Xaa-Yaa, when Xaa is not Pro, and Yaa is neither Asp nor Glu. Thus, conversion of angiotensin I to angiotensin II, with increase in vasoconstrictor activity, but no action on angiotensin II
Natural substrates and products in Homo sapiens: may contribute to elevated blood pressure in hypertensive disease via conversion of angiotensin I to angiotensin II or inactivation of bradykinin [Cushman 1979]; plays a role in blood pressure regulation [Mathey 1989]; amyloid beta-peptide(1-40) + H2O -> amyloid beta-peptide(1-7) + amyloid beta-peptide(8-40) (cleavage at the Asp7-Ser9 bond. Compared with amyloid beta-peptide(1-40), aggregation and cytotoxic effects of the degradation products amyloid beta-peptide(1-7) and amyloid beta-peptide(8-40) are reduced ot virtually absent. The enzyme inhibits aggregation, deposition, and cytotoxicity of amyloid beta-peptide in vitro may affect susceptibility to Alzheimers disease) [Hu 2001]; angiotensin I + H2O -> angiotensin II + L-His-L-Leu [Lew 2008, Woo 2008, Watermeyer 2008, Liu 2009, Brugts 2008, Rafailidis 2008, Ramesar 2008, Kohlstedt 2009, Zou 2008, Pentzien 2008, Rutkowska-Zapala 2015, Bhaskar 2019, Kryukova 2015]; somatic angiotensin I-converting enzyme plays a central role in blood pressure regulation [Andujar-Sanchez 2007]; angiotensin-converting enzyme-2 is a regulatory protein of the renin-angiotensin system. ACE2 interacts with calmodulin and this association down-regulates shedding of the ACE2 ectodomain [Lambert 2008]; amyloid beta-protein 1-42 + H2O -> amyloid beta-protein 1-420 + ? (angiotensin-converting enzyme converts amyloid beta-protein 1-42 to amyloid beta-protein1-40. ACE regulates Abeta1-42/Abeta1-40 ratio in vivo by converting secreted Abeta1-42 to Abeta1-40 and degrading Abetas.The upregulation of ACE activity can be a novel therapeutic strategy for Alzheimers disease) [Zou 2007]; neutral endopeptidase and angiotensin converting enzyme do not have additive effects regarding neuropeptide degradation [Kraemer 2006]; ACE may play a role in human epidermis morphogenesis during fetal life and serve as an unrecognized marker for keratinocyte progenitor cells [Liu 2009]; amyloid beta-protein 1-40 + H2O -> amyloid beta-peptide(1-7) + amyloid beta-peptide(8-40) (ACE cleaves amyloid beta-protein 1-40 between Asp7 and Ser8) [Zou 2008]; amyloid beta-protein 1-42 + H2O -> amyloid beta-peptide(1-40) + amyloid beta-peptide(41-42) (ACE cleaves amyloid beta-protein 1-42 at multiple sites) [Zou 2008]; angiotensin I + H2O -> angiotensin II + His-Leu (i.e. DRVYIHPFHL; product: i.e. DRVYIHPF) [Cesari 2009, Algasham 2009]; bradykinin + H2O -> ? [Levy 2010, Hoover 2010, Algasham 2009, Guang 2009b]; angiotensin I + H2O -> angiotensin II + His-Leu [Milonas 2010, Hoover 2010, Fried 2009, Erdoes 2010, Adarkwah 2010, Guang 2009b, Tiryaki 2010]
Natural substrates and products in Homo sapiens: bradykinin + H2O -> ? (degradation) [Bas 2010b]; complex formation witht e bradykinin B2 receptor [Erdoes 2010]
Substrates and products in Homo sapiens: angiotensin I + H2O -> angiotensin II + His-Leu [Soffer 1976, Wei 1991, Stewart 1981, Cushman 1979, Ehlers 1988, Sakharov 1987b, Ehlers 1986, Erdös 1985, Lanzillo 1985, Taira 1985, Corvol 1995, Harris 1981, Nishimura 1978, Lanzillo 1977a, Nishimura 1977, Depierre 1978, Naqvi 2005]; bradykinin + H2O -> Phe-Arg + Ser-Pro + Arg-Pro-Pro-Gly-Phe [Soffer 1976, Stewart 1981, Cushman 1979, Erdös 1985, Taira 1985, Corvol 1995, Harris 1981, Nishimura 1978, Lanzillo 1977a, Depierre 1978]; hippuryl-Gly-Gly + H2O -> hippuric acid + Gly-Gly [Ondetti 1982, Corvol 1995]; hippuryl-His-Leu + H2O -> hippuric acid + His-Leu [Ondetti 1982, Wei 1991, Ryan 1988, Takeuchi 1989, Sakharov 1987a, Ehlers 1986, Lanzillo 1985, Taira 1985, Weare 1982, Corvol 1995, Takada 1981, Harris 1981, Nishimura 1978, Lanzillo 1977a, Nishimura 1977, Wei 1992, Baudin 1991, Mathey 1989, Gordon 2003, Woodman 2006, Guang 2009b, Balti 2010, Gordon 2010]; 2-furanacryloyl-Phe-Gly-Gly + H2O -> 2-furanacryloyl-Phe + Gly-Gly [Wei 1991]; Substance P + H2O -> ? [Wei 1991, Erdös 1985]; benzoyl-Gly-Gly-Gly + H2O -> benzoyl-Gly + Gly-Gly [Stewart 1981]; benzoyl-Gly-His-Leu + H2O -> benzoyl-Gly + His-Leu [Stewart 1981, Sakharov 1987b, Depierre 1978]; benzoyl-Gly-Phe-Arg + H2O -> benzoyl-Gly + Phe-Arg [Stewart 1981]; 2-furanacryloyl-Phe-Gly-Gly + H2O -> 2-furanacryloyl-Phe + Gly-Gly (3-(2-furanacryloyl)-Phe-Gly-Gly) [Miska 1988]; N-benzyloxycarbonyl-L-Phe-L-His-L-Leu + H2O -> N-benzyloxycarbonyl-L-Phe + L-His-L-Leu [Sakharov 1987a]; 2-aminobenzoyl-Ala-Ala-Leu-Ala-Gly-nitrobenzylamide + H2O -> ? [Erdös 1985]; 2-aminobenzoyl-Ala-Ala-Tyr-Leu-Ala-Gly-nitrobenzylamide + H2O -> ? [Erdös 1985]; 2-aminobenzoyl-Ala-Tyr-Leu-Ala-Gly-nitrobenzylamide + H2O -> ? [Erdös 1985]; 2-aminobenzoyl-Val-Tyr-Leu-Ala-Gly-nitrobenzylamide + H2O -> ? [Erdös 1985]; Arg-Pro-Lys-Pro-Gln-Gln-Phe-Phe-Gly-Leu-Met + H2O -> Arg-Pro-Lys-Pro-Gln-Gln-Phe-Phe-Gly + Leu-Met [Erdös 1985]; Arg-Pro-Lys-Pro-Gln-Gln-Phe-Phe-Gly-Leu-Met-NH2 + H2O -> Arg-Pro-Lys-Pro-Gln-Gln-Phe-Phe-Gly + Leu-Met-NH2 [Erdös 1985]; Leu5-enkephalin + H2O -> Tyr-Gly-Gly + Phe-Leu [Erdös 1985]; Met5-enkephalin + H2O -> Tyr-Gly-Gly + Phe-Met [Erdös 1985, Lanzillo 1985, Corvol 1995]; neurotensin + H2O -> pGlu-Leu-Tyr-Glu-Asn-Lys-Pro-Arg-Arg-Pro-Tyr + Ile-Leu [Erdös 1985, Corvol 1995]; Gly-Gly-Tyr-Arg + H2O -> Gly-Gly + Tyr-Arg [Lanzillo 1985]; p-nitrobenzyloxycarbonyl-Gly-Gly-Gly + H2O -> ? [Harris 1981]; benzyloxycarbonyl-Gly-Gly-Gly + H2O -> benzyloxycarbonyl-Gly + Gly-Gly [Depierre 1978]
Substrates and products in Homo sapiens: benzyloxycarbonyl-Leu-Gly-Gly + H2O -> benzyloxycarbonyl-Leu + Gly-Gly [Depierre 1978]; benzyloxycarbonyl-Phe-His-Leu + H2O -> benzyloxycarbonyl-Phe + His-Leu [Depierre 1978, Redelinghuys 2006]; tert-butoxycarbonyl-Phe-Ala-Pro + H2O -> tert-butoxycarbonyl-Phe + Ala-Pro [Depierre 1978]; furanacryloyl-L-Phe-Gly-Gly + H2O -> furanacryloyl-L-Phe + Gly-Gly [Bull 1985, Mathey 1989]; hippuryl-Phe-Arg + H2O -> hippuric acid + Phe-Arg [Jaspard 1995]; p-nitrobenzyloxycarbonyl-Gly + H2O -> ? [Mathey 1989]; o-aminobenzoyl-FDK-(dinitrophenyl)-P-OH + H2O -> o-aminobenzoyl-FD + K-(dinitrophenyl)-P-OH [Araujo 2000]; o-aminobenzoyl-FRK-(dinitrophenyl)-P-OH + H2O -> o-aminobenzoyl-FR + K-(dinitrophenyl)-P-OH [Araujo 2000]; o-aminobenzoyl-GFSPFAQ-(N-2,4-dinitrophenyl)ethylenediamine + H2O -> o-aminobenzoyl-GFSPFA + Gln-(N-2,4-dinitrophenyl)ethylenediamine [Araujo 2000]; o-aminobenzoyl-GFSPFEQ-(N-2,4-dinitrophenyl)ethylenediamine + H2O -> o-aminobenzoyl-GFSPFE + Gln-(N-2,4-dinitrophenyl)ethylenediamine [Araujo 2000]; o-aminobenzoyl-GFSPFFQ-(N-2,4-dinitrophenyl)ethylenediamine + H2O -> o-aminobenzoyl-GFSPFF + Gln-(N-2,4-dinitrophenyl)ethylenediamine [Araujo 2000]; o-aminobenzoyl-GFSPFLQ-(N-2,4-dinitrophenyl)ethylenediamine + H2O -> o-aminobenzoyl-GFSPFL + Gln-(N-2,4-dinitrophenyl)ethylenediamine [Araujo 2000]; o-aminobenzoyl-GFSPFQQ-(N-2,4-dinitrophenyl)ethylenediamine + H2O -> o-aminobenzoyl-GFSPFQ + Gln-(N-2,4-dinitrophenyl)ethylenediamine [Araujo 2000]; o-aminobenzoyl-GFSPFRA-(N-2,4-dinitrophenyl)ethylenediamine + H2O -> o-aminobenzoyl-GFSPFR + Ala-(N-2,4-dinitrophenyl)ethylenediamine [Araujo 2000]; o-aminobenzoyl-GFSPFRF-(N-2,4-dinitrophenyl)ethylenediamine + H2O -> o-aminobenzoyl-GFSPFR + Phe-(N-2,4-dinitrophenyl)ethylenediamine [Araujo 2000]; o-aminobenzoyl-GFSPFRI-(N-2,4-dinitrophenyl)ethylenediamine + H2O -> o-aminobenzoyl-GFSPFR + Ile-(N-2,4-dinitrophenyl)ethylenediamine [Araujo 2000]; o-aminobenzoyl-GFSPFRN-(N-2,4-dinitrophenyl)ethylenediamine + H2O -> o-aminobenzoyl-GFSPFR + Asn-(N-2,4-dinitrophenyl)ethylenediamine [Araujo 2000]; o-aminobenzoyl-GFSPFRQ-(N-2,4-dinitrophenyl)ethylenediamine + H2O -> o-aminobenzoyl-GFSPFR + Gln-(N-2,4-dinitrophenyl)ethylenediamine [Araujo 2000]; o-aminobenzoyl-GFSPFRR-(N-2,4-dinitrophenyl)ethylenediamine + H2O -> o-aminobenzoyl-GFSPFR + Arg-(N-2,4-dinitrophenyl)ethylenediamine [Araujo 2000]; o-aminobenzoyl-GFSPFRS-(N-2,4-dinitrophenyl)ethylenediamine + H2O -> o-aminobenzoyl-GFSPFR + Ser-(N-2,4-dinitrophenyl)ethylenediamine [Araujo 2000]
Substrates and products in Homo sapiens: o-aminobenzoyl-GFSPFSQ-(N-2,4-dinitrophenyl)ethylenediamine + H2O -> o-aminobenzoyl-GFSPFS + Gln-(N-2,4-dinitrophenyl)ethylenediamine [Araujo 2000]; o-aminobenzoyl-SDK-(dinitrophenyl)-P-OH + H2O -> o-aminobenzoyl-SD + K-(dinitrophenyl)-P-OH [Araujo 2000]; o-aminobenzoyl-SRK-(dinitrophenyl)-P-OH + H2O -> o-aminobenzoyl-SR + K-(dinitrophenyl)-P-OH [Araujo 2000]; o-aminobenzoyl-TDK-(dinitrophenyl)-P-OH + H2O -> o-aminobenzoyl-TD + K-(dinitrophenyl)-P-OH [Araujo 2000]; o-aminobenzoyl-TRK-(dinitrophenyl)-P-OH + H2O -> o-aminobenzoyl-TR + K-(dinitrophenyl)-P-OH [Araujo 2000]; o-aminobenzoyl-YDK-(dinitrophenyl)-P-OH + H2O -> o-aminobenzoyl-YD + K-(dinitrophenyl)-P-OH [Araujo 2000]; o-aminobenzoyl-YRK-(dinitrophenyl)-P-OH + H2O -> o-aminobenzoyl-YR + K-(dinitrophenyl)-P-OH [Araujo 2000]; (7-methoxycoumarin-2-acetic acid)-Ala-Ser-Asp-Lys-(N3-(2,4-dinitrophenyl)-L-2,3-diaminopropyl) + H2O -> ? [Cotton 2002]; (7-methoxycoumarin-2-acetic acid)-Ser-Asp-Lys-(N3-(2,4-dinitrophenyl)-L-2,3-diaminopropyl) + H2O -> ? [Cotton 2002]; LEQIYHL + H2O -> ? [Hens 2002]; NKLKPSQ + H2O -> ? [Hens 2002]; NKLKPSQWI + H2O -> ? [Hens 2002]; NKLKPSQWISL + H2O -> ? [Hens 2002]; NKLKPSQWISLSD + H2O -> ? [Hens 2002]; SLKPSNWLTPSE + H2O -> ? [Hens 2002]; amyloid beta-peptide(1-40) + H2O -> amyloid beta-peptide(1-7) + amyloid beta-peptide(8-40) (cleavage at the Asp7-Ser9 bond) [Hu 2001]; p-hydroxyhippuryl-His-Leu + H2O -> ? [Hu 2001]; Abz-YRK(2,4-dinitrophenyl)P + H2O -> ? [Farias 2006]; angiotensin (1-9) + H2O -> ? [Chen 2005]; angiotensin I + H2O -> ? [Chen 2005]; bradykinin + H2O -> ? [Naqvi 2005, Bas 2010b]; [Arg10]angiotensin I + H2O -> ? [Naqvi 2005]; [Phe9,Arg10]angiotensin I + H2O -> ? [Naqvi 2005]; [Phe9]angiotensin I + H2O -> ? [Naqvi 2005]; 3-hydroxybutyryl-Gly-Gly-Gly + H2O -> 3-hydroxybutyryl-Gly + Gly-Gly [Lam 2007]; hippuryl-histidyl-leucine + H2O -> ? [Corradi 2007]; gonadotropin-releasing hormone + H2O -> ? (a bridging interaction between Arg500 of the N-domain and Arg8 of gonadotropin-releasing hormone that involves a buried chloride ion may account for its role in the specificity of the N-domain for endoproteolytic cleavage of the substrate at the NH2-terminus in vitro) [Papakyriakou 2007]; benzyloxycarbonyl-Phe-His-Leu + H2O -> ? [Woodman 2006]; MCA-Ala-Ser-Asp-Lys-Dap(DNP)-OH + H2O -> ? (angiotensin-converting enzyme) [Deaton 2008a, Deaton 2008b]; MCA-Tyr-Val-Ala-Asp-Ala-Pro-Lys(DNP)-OH + H2O -> ? (angiotensin-converting enzyme 2) [Deaton 2008a, Deaton 2008b]
Substrates and products in Homo sapiens: hippuryl-L-His-L-Leu + H2O -> hippuric acid + L-His-L-Leu [Lew 2008, Watermeyer 2008, Ramesar 2008, Kohlstedt 2009, Pentzien 2008, Darewicz 2014, Masuyer 2012]; Z-Phe-His-Leu + H2O -> Z-Phe + His-Leu [Watermeyer 2008]; ACE comprises two homologous domains, that differ in their substrate preferences, overview [Watermeyer 2010]; o-aminobenzoyl-Phe-Arg-Lys(2,4-dinitrophenyl)-Pro-hydroxide + H2O -> ? [Watermeyer 2010]; angiotensin I + H2O -> angiotensin II + His-Leu (i.e. DRVYIHPFHL; product: i.e. DRVYIHPF) [Fried 2009]; (7-methoxycoumarin-4-yl)acetyl-Ala-Ser-Asp-Lys-N3-(2,4-dinitrophenyl)-L-diaminopropionionate + H2O -> ? [Jullien 2010]; ACE is a dipeptidyl carboxypeptidase [Wijesekara 2010]; hippuryl-His-Leu + H2O -> hippuric acid + His-Leu (colorimetric assay method) [Jimsheena 2010]; Z-phenylalanyl-histidyl-leucine + H2O -> Z-phenylalanine + histidyl-leucine [Gordon 2010, Lubbe 2022]; (7-methoxycoumarin-2-acetyl)-Tyr-Val-Ala-Asp-Ala-Phe-Lys-(2,4-dinitrophenyl)-OH + H2O -> ? [Lo 2013]; Abz-LFK(Dnp)-OH + H2O -> Abz-Leu-Phe + N6-(2,4-dinitrophenyl)-L-lysine [Hocharoen 2013]; Abz-SDK(Dnp)P-OH + H2O -> Abz-Ser-Asp + Lys(Dnp)-Pro [Hocharoen 2013]; Mca-RPPGFSAFK(Dnp)-OH + H2O -> ? [Hocharoen 2013]; Hip-His-Leu + H2O -> ? [Bhaskar 2019, Kryukova 2015]; N-benzyloxycarbonyl-Phe-His-Leu + H2O -> N-benzyloxycarbonyl-Phe + His-Leu [Kryukova 2015]
Metals and ions in Homo sapiens: Zinc [Soffer 1976, Ondetti 1982, Corvol 1995]; Zinc (contains zinc) [Cushman 1979, Ryan 1988]; CaCl2 (activates in absence of Cl-, maximal activity at 0.3 mM) [Sakharov 1987b]; Na2SO4 (activates in absence of Cl-) [Sakharov 1987b]; NaCl (activates in absence of Cl-) [Sakharov 1987b]; NaCl (maximal activation at 620 mM NaCl, hydrolysis of hippuryl-His-Leu) [Ehlers 1986]; NaCl (maximal activation at 20 mM NaCl, hydroysis of angiotensin I) [Ehlers 1986]; NaCl (activates) [Depierre 1978]; Zinc (a single Zn atom is bound per molecule of enzyme) [Soubrier 1988]; Zinc contains zinc [Jaspard 1995]; Zn2+ (a highly ordered Zn2+ is bound at the active site) [Sturrock 2004]; Zn2+ (contains zinc) [Watermeyer 2008]; Zn2+ (zinc metallopeptidase) [Zou 2008]; Zn2+ [Watermeyer 2010, Hocharoen 2013]; Cl- (the activity of the C-domain of sACE depends highly on chloride ion concentration and is inactive in its absence, whereas the N-domain can be completely activated at relatively low concentrations of this anion and is still active in the absence of chloride) [Guang 2009b]; Zn2+ (ACE is a metallopeptidase. An activated water molecule complexed to Zn2+ acts as the nucleophile to attack the carbonyl group of the targeted peptide bond) [Guang 2009b]; Zn2+ (activates) [Jullien 2010]; Zn2+ (required) [Wijesekara 2010]; Zn2+ (catalytically important) [Jimsheena 2010]; Zn2+ (ACE is a zinc-metalloprotease) [Gordon 2010]; Zn2+ (the enzyme is a Zn2+ peptidyldipeptidase) [Kryukova 2015]; Zn2+ (assay in the presence of zinc and chloride) [Lubbe 2022]
Activators (+) in Homo sapiens: Cl- (activates) [Wei 1991, Depierre 1978]; Cl- (required) [Stewart 1981, Lanzillo 1977a]; Cl- (nonessential activator over the pH range 5.0-10.0) [Ehlers 1988]; Cl- [Corvol 1995]; Cl- activates [Jaspard 1995]; Cl- (assay in the presence of zinc and chloride) [Lubbe 2022]

Enzyme: EC 3.4.15.1: peptidyl-dipeptidase A.
Protein in Homo sapiens: patients with heart failure [Trasobares 2007]; Saudi population from Qassim region [Algasham 2009]; somatic and germinal isozymes, sACE and gACE [Guang 2009b]; somatic ACE isozyme [Jullien 2010]; 4842 adult renal transplantation patients from Spain of different operation years [Hernandez 2010]

References:
[Soffer 1976] Soffer, R.L. Angiotensin-converting enzyme and the regulation of vasoactive peptides (1976), Annu. Rev. Biochem., 45, 73-94.
[Ondetti 1982] Ondetti, M.A.; Cushman, D.W. Enzymes of the renin-angiotensin system and their inhibitors (1982), Annu. Rev. Biochem., 51, 283-308.
[Wei 1991] Wei, L.; Alhenc-Gelas, F.; Soubrier, F.; Michaud, A.; Corvol, P.; Clauser, E. Expression and characterization of recombinant human angiotensin I-converting enzyme. Evidence for a C-terminal transmembrane anchor and for a proteolytic processing of the secreted recombinant and plasma enzymes (1991), J. Biol. Chem., 266, 5540-5546.
[Stewart 1981] Stewart, T.A.; Weare, J.A.; Erdös, E.G. Human peptidyl dipeptidase (converting enzyme, kininase II) (1981), Methods Enzymol., 80, 450-460.
[Cushman 1979] Cushman, D.W.; Cheung, H.S.; Sabo, E.F.; Rubin, B.; Ondetti, M.A. Development of specific inhibitors of angiotensin I converting enzyme (kininase II) (1979), Fed. Proc., 38, 2778-2782.
[Ryan 1988] Ryan, J.W. Angiotensin-converting enzyme, dipeptidyl carboxypeptidase I, and its inhibitors (1988), Methods Enzymol., 163, 194-210.
[Takeuchi 1989] Takeuchi, K.; Shimizu, T.; Ohishi, N.; Seyama, Y.; Takaku, F.; Yotsumoto, H. Purification of human lung angiotensin-converting enzyme by high-performance liquid chromatography: properties and N-terminal amino acid sequence (1989), J. Biochem., 106, 442-445.
[Miska 1988] Miska, W.; Croseck, H.; Schill, W.B. Kininase II from human seminal plasma. Isolation and properties (1988), Biol. Chem. Hoppe-Seyler, 369, 493-496.
[Ehlers 1988] Ehlers, M.R.W.; Kirsch, R.E. Catalysis of angiotensin I hydrolysis by human angiotensin-converting enzyme: effect of chloride and pH (1988), Biochemistry, 27, 5538-5544.
[Sakharov 1987a] Sakharov, I.Y.; Danilov, S.M.; Sukhova, N.V. Isolation of human liver angiotensin-converting enzyme by chromatofocusing (1987), Anal. Biochem., 166, 14-17.
[Sakharov 1987b] Sakharov, I.Y.; Danilov, S.M.; Dukhanina, E.A. Affinity chromatography and some properties of the angiotensin-converting enzyme from human heart (1987), Biochim. Biophys. Acta, 923, 143-149.
[Ehlers 1986] Ehlers, M.R.W.; Maeder, D.L.; Kirsch, R.E. Rapid affinity chromatographic purification of human lung and kidney angiotensin-converting enzyme with the novel N-carboxyalkyl dipeptide inhibitor N-[1(S)-carboxy-5-aminopentyl]glycylglycine (1986), Biochim. Biophys. Acta, 883, 361-372.
[Erdös 1985] Erdös, E.G.; Skidgel, R.A. Structure and functions of human angiotensin I converting enzyme (kininase II) (1985), Biochem. Soc. Trans., 13, 42-44.
[Lanzillo 1985] Lanzillo, J.J.; Stevens, J.; Dasarathy, Y.; Yotsumoto, H.; Fanburg, B.L. Angiotensin-converting enzyme from human tissues. Physicochemical, catalytic, and immunological properties (1985), J. Biol. Chem., 260, 14938-14944.
[Taira 1985] Taira, H.; Mizutani, S.; Kurauchi, O.; Narita, O.; Tomoda, Y. Rapid purification of human placental angiotensin I converting enzyme by captopril affinity chromatography (1985), J. Chromatogr., 339, 399-403.
[Weare 1982] Weare, J.A.; Gafford, J.T.; Lu, H.S.; Erdös, E.G. Purification of human kidney angiotensin I converting enzyme using reverse-immunoadsorption chromatography (1982), Anal. Biochem., 123, 310-319.
[Corvol 1995] Corvol, P.; Williams, T.A.; Soubrier, F. Peptidyl dipeptidase A: angiotensin I-converting enzyme (1995), Methods Enzymol., 248, 283-305.
[Takada 1981] Takada, Y.; Hiwada, K.; Kokubu, T. Isolation and characterization of angiotensin converting enzyme from human kidney (1981), J. Biochem., 90, 1309-1319.
[Harris 1981] Harris, R.B.; Ohlsson, J.T.; Wilson, I.B. Purification of human serum angiotensin I-converting enzyme by affinity chromatography (1981), Anal. Biochem., 111, 227-234.
[Nishimura 1978] Nishimura, K.; Yoshida, N.; Hiwada, K.; Ueda, E.; Kokubu, T. Properties of three different forms of angiotensin I-converting enzyme from human lung (1978), Biochim. Biophys. Acta, 522, 229-237.
[Lanzillo 1977a] Lanzillo, J.J.; Fanburg, B.L. Angiotensin I converting enzyme from human plasma (1977), Biochemistry, 16, 5491-5495.
[Nishimura 1977] Nishimura, K.; Yoshida, N.; Hiwada, K.; Ueda, E.; Kokubu, T. Purification of angiotensin I-converting enzyme from human lung (1977), Biochim. Biophys. Acta, 483, 398-408.
[Depierre 1978] Depierre, D.; Bargetzi, J.P.; Roth, M. Dipeptidyl carboxypeptidase from human seminal plasma (1978), Biochim. Biophys. Acta, 523, 469-476.
[Bull 1985] Bull, H.G.; Thornberry, N.A.; Cordes, E.H. Purification of angiotensin-converting enzyme from rabbit lung and human plasma by affinity chromatography (1985), J. Biol. Chem., 260, 2963-2972.
[Wei 1992] Wei, L.; Clauser, E.; Alhenc-Gelas, F.; Corvol, P. The two homologous domains of human angiotensin I-converting enzyme interact differently with competitive inhibitors (1992), J. Biol. Chem., 267, 13398-13405.
[Soubrier 1988] Soubrier, F.; Alhenc-Gelas, F.; Hubert, C.; Allegrini, J.; John, M.; Tregear, G.; Corvol., P. Two putative active centers in human angiotensin I-converting enzyme revealed by molecular cloning (1988), Proc. Natl. Acad. Sci. USA, 85, 9386-9390.
[Baudin 1991] Baudin, B.; Tahraoui, A.; Baumann, F.C.; Robic, D.; Drouet, L.; Legrand, Y. Purification and analysis of lung and plasma angiotensin I-converting enzyme by high-performance liquid chromatography (1991), Protein Expr. Purif., 2, 412-419.
[Jaspard 1995] Jaspard, E.; Alhenc-Gelas, F. Catalytic properties of the two active sites of angiotensin I-converting enzyme on the cell surface (1995), Biochem. Biophys. Res. Commun., 211, 528-534.
[Mathey 1989] Mathey, A.; Reuter, G. Microbial synthesis of metabolites with antihypertensive activity: aspects of fermentation derived inhibitors of angiotensin-converting enzyme (ACE) (1989), J. Basic Microbiol., 29, 623-639.
[Gordon 2003] Gordon, K.; Redelinghuys, P.; Schwager, S.L.; Ehlers, M.R.; Papageorgiou, A.C.; Natesh, R.; Acharya, K.R.; Sturrock, E.D. Deglycosylation, processing and crystallization of human testis angiotensin-converting enzyme (2003), Biochem. J., 371, 437-442.
[Araujo 2000] Araujo, M.C.; Melo, R.L.; Cesari, M.H.; Juliano, M.A.; Juliano, L.; Carmona, A.K. Peptidase specificity characterization of C- and N-terminal catalytic sites of angiotensin I-converting enzyme (2000), Biochemistry, 39, 8519-8525.
[Cotton 2002] Cotton, J.; Hayashi, M.A.F.; Cuniasse, P.; Vazeux, G.; Ianzer, D.; De Camargo, A.C.M.; Dive, V. Selective inhibition of the C-domain of angiotensin I converting enzyme by bradykinin potentiating peptides (2002), Biochemistry, 41, 6065-6071.
[Hens 2002] Hens, K.; Vandingenen, A.; Macours, N.; Baggerman, G.; Karaoglanovic, A.C.; Schoofs, L.; De Loof, A.; Huybrechts, R. Characterization of four substrates emphasizes kinetic similarity between insect and human C-domain angiotensin-converting enzyme (2002), Eur. J. Biochem., 269, 3522-3530.
[Hu 2001] Hu, J.; Igarashi, A.; Kamata, M.; Nakagawa, H. Angiotensin-converting enzyme degrades Alzheimer amyloid beta-peptide (Abeta); retards Abeta aggregation, deposition, fibril formation; and inhibits cytotoxicity (2001), J. Biol. Chem., 276, 47863-47868.
[Farias 2006] Farias, S.L.; Sabatini, R.A.; Sampaio, T.C.; Hirata, I.Y.; Cezari, M.H.; Juliano, M.A.; Sturrock, E.D.; Carmona, A.K.; Juliano, L. Angiotensin I-converting enzyme inhibitor peptides derived from the endostatin-containing NC1 fragment of human collagen XVIII (2006), Biol. Chem., 387, 611-616.
[Sturrock 2004] Sturrock, E.D.; Natesh, R.; van Rooyen, J.M.; Acharya, K.R. Structure of angiotensin I-converting enzyme (2004), Cell. Mol. Life Sci., 61, 2677-2686.
[Chen 2005] Chen, Z.; Tan, F.; Erdoes, E.G.; Deddish, P.A. Hydrolysis of angiotensin peptides by human angiotensin I-converting enzyme and the resensitization of B2 kinin receptors (2005), Hypertension, 46, 1368-1373.
[Naqvi 2005] Naqvi, N.; Liu, K.; Graham, R.M.; Husain, A. Molecular basis of exopeptidase activity in the C-terminal domain of human angiotensin I-converting enzyme: insights into the origins of its exopeptidase activity (2005), J. Biol. Chem., 280, 6669-6675.
[Lam 2007] Lam, L.H.; Shimamura, T.; Sakaguchi, K.; Noguchi, K.; Ishiyama, M.; Fujimura, Y.; Ukeda, H. Assay of angiotensin I-converting enzyme-inhibiting activity based on the detection of 3-hydroxybutyric acid (2007), Anal. Biochem., 364, 104-111.
[Corradi 2007] Corradi, H.R.; Chitapi, I.; Sewell, B.T.; Georgiadis, D.; Dive, V.; Sturrock, E.D.; Acharya, K.R. The structure of testis angiotensin-converting enzyme in complex with the C domain-specific inhibitor RXPA380 (2007), Biochemistry, 46, 5473-5478.
[Papakyriakou 2007] Papakyriakou, A.; Spyroulias, G.A.; Sturrock, E.D.; Manessi-Zoupa, E.; Cordopatis, P. Simulated interactions between angiotensin-converting enzyme and substrate gonadotropin-releasing hormone: novel insights into domain selectivity (2007), Biochemistry, 46, 8753-8765.
[Woodman 2006] Woodman, Z.L.; Schwager, S.L.; Redelinghuys, P.; Chubb, A.J.; van der Merwe, E.L.; Ehlers, M.R.; Sturrock, E.D. Homologous substitution of ACE C-domain regions with N-domain sequences: effect on processing, shedding, and catalytic properties (2006), Biol. Chem., 387, 1043-1051.
[Redelinghuys 2006] Redelinghuys, P.; Nchinda, A.T.; Chibale, K.; Sturrock, E.D. Novel ketomethylene inhibitors of angiotensin I-converting enzyme (ACE): inhibition and molecular modelling (2006), Biol. Chem., 387, 461-466.
[Deaton 2008a] Deaton, D.N.; Graham, K.P.; Gross, J.W.; Miller, A.B. Thiol-based angiotensin-converting enzyme 2 inhibitors: P1 modifications for the exploration of the S1 subsite (2008), Bioorg. Med. Chem. Lett., 18, 1681-1687.
[Deaton 2008b] Deaton, D.N.; Gao, E.N.; Graham, K.P.; Gross, J.W.; Miller, A.B.; Strelow, J.M. Thiol-based angiotensin-converting enzyme 2 inhibitors: P1 modifications for the exploration of the S1 subsite (2008), Bioorg. Med. Chem. Lett., 18, 732-737.
[Lew 2008] Lew, R.A.; Warner, F.J.; Hanchapola, I.; Yarski, M.A.; Manohar, J.; Burrell, L.M.; Smith, A.I. Angiotensin-converting enzyme 2 catalytic activity in human plasma is masked by an endogenous inhibitor (2008), Exp. Physiol., 93, 685-693.
[Andujar-Sanchez 2007] Andujar-Sanchez, M.; Jara-Perez, V.; Camara-Artigas, A. Thermodynamic determination of the binding constants of angiotensin-converting enzyme inhibitors by a displacement method (2007), FEBS Lett., 581, 3449-3454.
[Lambert 2008] Lambert, D.W.; Clarke, N.E.; Hooper, N.M.; Turner, A.J. Calmodulin interacts with angiotensin-converting enzyme-2 (ACE2) and inhibits shedding of its ectodomain (2008), FEBS Lett., 582, 385-390.
[Zou 2007] Zou, K.; Yamaguchi, H.; Akatsu, H.; Sakamoto, T.; Ko, M.; Mizoguchi, K.; Gong, J.S.; Yu, W.; Yamamoto, T.; Kosaka, K.; Yanagisawa, K.; Michikawa, M. Angiotensin-converting enzyme converts amyloid beta-protein 1-42 (Abeta(1-42)) to Abeta(1-40), and its inhibition enhances brain Abeta deposition (2007), J. Neurosci., 27, 8628-8635.
[Trasobares 2007] Trasobares, E.; Corbaton, A.; Gonzalez-Estecha, M.; Lopez-Colon, J.L.; Prats, P.; Olivan, P.; Sanchez, J.A.; Arroyo, M. Effects of angiotensin-converting enzyme inhibitors (ACE i) on zinc metabolism in patients with heart failure (2007), J. Trace Elem. Med. Biol., 21 Suppl 1, 53-55.
[Kraemer 2006] Kraemer, H.H.; Schmidt, K.; Leis, S.; Schmelz, M.; Sommer, C.; Birklein, F. Angiotensin converting enzyme has an inhibitory role in CGRP metabolism in human skin (2006), Peptides, 27, 917-920.
[Woo 2008] Woo, K.T.; Lau, Y.K.; Chan, C.M.; Wong, K.S. Angiotensin-converting enzyme inhibitor versus angiotensin 2 receptor antagonist therapy and the influence of angiotensin-converting enzyme gene polymorphism in IgA nephritis (2008), Ann. Acad. Med. Singap., 37, 372-376.
[Watermeyer 2008] Watermeyer, J.M.; Kroeger, W.L.; O'Neill, H.G.; Sewell, B.T.; Sturrock, E.D. Probing the basis of domain-dependent inhibition using novel ketone inhibitors of angiotensin-converting enzyme (2008), Biochemistry, 47, 5942-5950.
[Liu 2009] Liu, H.W.; Cheng, B.; Li, J.F.; Wu, H.J.; Li, K.Y.; Sun, T.Z.; Fu, X.B. Characterization of angiotensin-converting enzyme expression during epidermis morphogenesis in humans: a potential marker for epidermal stem cells (2009), Br. J. Dermatol., 160, 250-258.
[Brugts 2008] Brugts, J.J.; Danser, A.H.; de Maat, M.P.; den Uil, C.A.; Boersma, E.; Ferrari, R.; Simoons, M.L. Pharmacogenetics of ACE inhibition in stable coronary artery disease: steps towards tailored drug therapy (2008), Curr. Opin. Cardiol., 23, 296-301.
[Rafailidis 2008] Rafailidis, P.I.; Matthaiou, D.K.; Varbobitis, I.; Falagas, M.E. Use of ACE inhibitors and risk of community-acquired pneumonia: a review (2008), Eur. J. Clin. Pharmacol., 64, 565-573.
[Ramesar 2008] Ramesar, S.; Baijnath, H.; Govender, T.; Mackraj, I. Angiotensin I-converting enzyme inhibitor activity of nutritive plants in KwaZulu-Natal (2008), J. Med. Food, 11, 331-336.
[Kohlstedt 2009] Kohlstedt, K.; Gershome, C.; Trouvain, C.; Hofmann, W.K.; Fichtlscherer, S.; Fleming, I. Angiotensin-converting enzyme (ACE) inhibitors modulate cellular retinol-binding protein 1 and adiponectin expression in adipocytes via the ACE-dependent signaling cascade (2009), Mol. Pharmacol., 75, 685-692.
[Zou 2008] Zou, K.; Michikawa, M. Angiotensin-converting enzyme as a potential target for treatment of Alzheimer's disease: inhibition or activation? (2008), Rev. Neurosci., 19, 203-212.
[Pentzien 2008] Pentzien, A.K.; Meisel, H. Transepithelial transport and stability in blood serum of angiotensin-I-converting enzyme inhibitory dipeptides (2008), Z. Naturforsch. C, 63, 451-459.
[Cesari 2009] Cesari, M.; Kritchevsky, S.B.; Atkinson, H.H.; Penninx, B.W.; Di Bari, M.; Tracy, R.P.; Pahor, M. Angiotensin-converting enzyme inhibition and novel cardiovascular risk biomarkers: results from the trial of angiotensin converting enzyme inhibition and novel cardiovascular risk factors (TRAIN) study (2009), Am. Heart J., 157, 334e1-334e8.
[Levy 2010] Levy, P.D.; Nandyal, D.; Welch, R.D.; Sun, J.L.; Pieper, K.; Ghali, J.K.; Fonarow, G.C.; Gheorgiade, M.; OConnor, C.M. Does aspirin use adversely influence intermediate-term postdischarge outcomes for hospitalized patients who are treated with angiotensin-converting enzyme inhibitors or angiotensin receptor blockers? Organized Program to Facilitate Life-Saving Treatment in Hospitalized Patients with Heart Failure (OPTIMIZE-HF) (2010), Am. Heart J., 159, 222-230.e2.
[Milonas 2010] Milonas, C.; Jernberg, T.; Lindbaeck, J.; Agewall, S.; Wallentin, L.; Stenestrand, U.; Stenestrand, U. Effect of angiotensin-converting enzyme inhibition on one-year mortality and frequency of repeat acute myocardial infarction in patients with acute myocardial infarction (2010), Am. J. Cardiol., 105, 1229-1234.
[Watermeyer 2010] Watermeyer, J.M.; Kroeger, W.L.; ONeill, H.G.; Sewell, B.T.; Sturrock, E.D. Characterization of domain-selective inhibitor binding in angiotensin-converting enzyme using a novel derivative of lisinopril (2010), Biochem. J., 428, 67-74.
[Bas 2010b] Bas, M.; Hoffmann, T.K.; Tiemann, B.; Dao, V.T.; Bantis, C.; Balz, V.; Schultz-Coulon, H.J.; Stark, T.; Schuler, P.; Greve, J.; Ivens, K.; Bier, H.; Kojda, G. Potential genetic risk factors in angiotensin-converting enzyme-inhibitor-induced angio-oedema (2010), Br. J. Clin. Pharmacol., 69, 179-186.
[Hoover 2010] Hoover, T.; Lippmann, M.; Grouzmann, E.; Marceau, F.; Herscu, P. Angiotensin converting enzyme inhibitor induced angio-oedema: a review of the pathophysiology and risk factors (2010), Clin. Exp. Allergy, 40, 50-61.
[Fried 2009] Fried, L.F.; Duckworth, W.; Zhang, J.H.; OConnor, T.; Brophy, M.; Emanuele, N.; Huang, G.D.; McCullough, P.A.; Palevsky, P.M.; Seliger, S.; Warren, S.R.; Peduzzi, P.; Peduzzi, P. Design of combination angiotensin receptor blocker and angiotensin-converting enzyme inhibitor for treatment of diabetic nephropathy (VA NEPHRON-D) (2009), Clin. J. Am. Soc. Nephrol., 4, 361-368.
[Algasham 2009] Algasham, A.; Ismail, H.; Dewaidar, M.; Settin, A.A. Methylenetetrahydrofolate reductase and angiotensin-converting enzyme gene polymorphisms among Saudi population from Qassim region (2009), Genet. Test. Mol. Biomarkers, 13, 817-820.
[Erdoes 2010] Erdoes, E.G.; Tan, F.; Skidgel, R.A. Angiotensin I-converting enzyme inhibitors are allosteric enhancers of kinin B1 and B2 receptor function (2010), Hypertension, 55, 214-220.
[Adarkwah 2010] Adarkwah, C.C.; Gandjour, A. Cost-effectiveness of angiotensin-converting enzyme inhibitors and angiotensin II receptor blockers in newly diagnosed type 2 diabetes in Germany (2010), Int. J. Technol. Assess. Health Care, 26, 62-70.
[Guang 2009b] Guang, C.; Phillips, R.D. Plant food-derived angiotensin I converting enzyme inhibitory peptides (2009), J. Agric. Food Chem., 57, 5113-5120.
[Balti 2010] Balti, R.; Nedjar-Arroume, N.; Adje, E.Y.; Guillochon, D.; Nasri, M. Analysis of novel angiotensin I-converting enzyme inhibitory peptides from enzymatic hydrolysates of cuttlefish (Sepia officinalis) muscle proteins (2010), J. Agric. Food Chem., 58, 3840-3846.
[Jullien 2010] Jullien, N.; Makritis, A.; Georgiadis, D.; Beau, F.; Yiotakis, A.; Dive, V. Phosphinic tripeptides as dual angiotensin-converting enzyme C-domain and endothelin-converting enzyme-1 inhibitors (2010), J. Med. Chem., 53, 208-220.
[Wijesekara 2010] Wijesekara, I.; Kim, S.K. Angiotensin-I-converting enzyme (ACE) inhibitors from marine resources: prospects in the pharmaceutical industry (2010), Mar. Drugs, 8, 1080-1093.
[Hernandez 2010] Hernandez, A.A.; Moreso, F.; Bayes, B.; Lauzurica, R.; Sanz-Guajardo, D.; Gomez-Huertas, E.; Pereira, P.; Paul, J.; Crespo, J.; Amenabar, J.J.; Oliver, J.; Seron, D. Angiotensin-converting enzyme inhibitors and angiotensin receptor blockers in renal transplantation between 1990 and 2002 in Spain (2010), NDT plus, 3, ii21-ii25.
[Tiryaki 2010] Tiryaki, O.; Usalan, C.; Buyukhatipoglu, H. Effect of combined angiotensin-converting enzyme and aldosterone inhibition on plasma plasminogen activator inhibitor type 1 levels in chronic hypertensive patients (2010), Nephrology, 15, 211-215.
[Jimsheena 2010] Jimsheena, V.K.; Gowda, L.R. Arachin derived peptides as selective angiotensin I-converting enzyme (ACE) inhibitors: structure-activity relationship (2010), Peptides, 31, 1165-1176.
[Gordon 2010] Gordon, K.; Balyasnikova, I.V.; Nesterovitch, A.B.; Schwartz, D.E.; Sturrock, E.D.; Danilov, S.M. Fine epitope mapping of monoclonal antibodies 9B9 and 3G8 to the N domain of angiotensin-converting enzyme (CD143) defines a region involved in regulating angiotensin-converting enzyme dimerization and shedding (2010), Tissue Antigens, 75, 136-150.
[Lo 2013] Lo, J.; Patel, V.B.; Wang, Z.; Levasseur, J.; Kaufman, S.; Penninger, J.M.; Oudit, G.Y. Angiotensin-converting enzyme 2 antagonizes angiotensin II-induced pressor response and NADPH oxidase activation in Wistar-Kyoto rats and spontaneously hypertensive rats (2013), Exp. Physiol., 98, 109-122.
[Darewicz 2014] Darewicz, M.; Borawska, J.; Vegarud, G.E.; Minkiewicz, P.; Iwaniak, A. Angiotensin I-converting enzyme (ACE) inhibitory activity and ACE inhibitory peptides of salmon (Salmo salar) protein hydrolysates obtained by human and porcine gastrointestinal enzymes (2014), Int. J. Mol. Sci., 15, 14077-14101.
[Hocharoen 2013] Hocharoen, L.; Joyner, J.C.; Cowan, J.A. N- versus C-domain selectivity of catalytic inactivation of human angiotensin converting enzyme by lisinopril-coupled transition metal chelates (2013), J. Med. Chem., 56, 9826-9836.
[Masuyer 2012] Masuyer, G.; Schwager, S.L.; Sturrock, E.D.; Isaac, R.E.; Acharya, K.R. Molecular recognition and regulation of human angiotensin-I converting enzyme (ACE) activity by natural inhibitory peptides (2012), Sci. Rep., 2, 717.
[Rutkowska-Zapala 2015] Rutkowska-Zapala, M.; Suski, M.; Szatanek, R.; Lenart, M.; Weglarczyk, K.; Olszanecki, R.; Grodzicki, T.; Strach, M.; Gasowski, J.; Siedlar, M. Human monocyte subsets exhibit divergent angiotensin I-converting activity (2015), Clin. Exp. Immunol., 181, 126-132 .
[Bhaskar 2019] Bhaskar, B.; Ananthanarayan, L.; Jamdar, S.N. Effect of enzymatic hydrolysis on the functional, antioxidant, and angiotensin I-converting enzyme (ACE) inhibitory properties of whole horse gram flour (2019), Food Sci. Biotechnol., 28, 43-52 .
[Kryukova 2015] Kryukova, O.V.; Tikhomirova, V.E.; Golukhova, E.Z.; Evdokimov, V.V.; Kalantarov, G.F.; Trakht, I.N.; Schwartz, D.E.; Dull, R.O.; Gusakov, A.V.; Uporov, I.V.; Kost, O.A.; Danilov, S.M. Tissue specificity of human angiotensin I-converting enzyme (2015), PLoS ONE, 10, e0143455 .
[Lubbe 2022] Lubbe, L.; Sewell, B.T.; Woodward, J.D.; Sturrock, E.D. Cryo-EM reveals mechanisms of angiotensin I-converting enzyme allostery and dimerization (2022), EMBO J., 41, e110550 .